MYO1D (Homo sapiens): relations recorded in Comparative Toxicogenomics Database
This database curates links between chemicals and genes. Its gene-to-gene pairs are inferred by rule, often only because both genes are linked to the same chemical, so the cited papers may not show a direct effect.

MYO1D has its expression controlled by INS [PMID 28628672]; NOG [PMID 27188386]; PPARA [PMID 19710929].
MYO1D is affected by 1-chloro-2,4-dinitrobenzene; 3-Nitrobenzanthrone [PMID 34036453]; 3-isobutyl-1-methyl-7H-xanthine [PMID 28628672]; Arsenic [PMID 25304211]; Bisphenol B [PMID 34186270]; CGP 52608 [PMID 28238834]; N-methyl-4-phenylpyridinium [PMID 24810058]; acrolein [PMID 32845096]; aflatoxin B1 [PMID 21641981, 22100608, 27153756, 30157460]; all-trans-retinoic acid [PMID 33167477]; aristolochic acid A [PMID 33212167]; benzo[a]pyrene [PMID 19770486, 20064835, 20106945, 21632981, 21715664, 26238291 and 1 more]; benzo[a]pyrene diol epoxide I [PMID 26238291]; bis(2-ethylhexyl) phthalate [PMID 31163220]; bisphenol A [PMID 28628672, 31601247, 34186270]; bisphenol F [PMID 28628672, 34186270]; calcitriol [PMID 16002434, 21592394]; cisplatin [PMID 27392435]; cobalt dichloride [PMID 19320972, 24386269]; dexamethasone [PMID 28628672]; dorsomorphin [PMID 27188386]; entinostat [PMID 26272509, 27188386]; formaldehyde [PMID 23649840]; fulvestrant [PMID 31601247]; indometacin [PMID 28628672].
MYO1D is affected by mercury dibromide [PMID 26272509, 27188386]; methyl methanesulfonate [PMID 23649840]; ozone [PMID 32845096]; panobinostat [PMID 26272509, 27188386]; paracetamol [PMID 22230336, 29067470]; perfluorooctanoic acid [PMID 36326898]; phenylmercury acetate [PMID 26272509, 27188386]; pirinixic acid [PMID 19710929]; silicon dioxide [PMID 25895662]; sodium arsenite [PMID 28589171]; testosterone [PMID 21592394]; trichostatin A [PMID 24935251]; tunicamycin [PMID 17127020, 29453283]; urethane [PMID 28818685]; valproic acid [PMID 19101580, 23179753, 24383497, 26272509, 27188386, 28001369 and 1 more].
MYO1D is in a complex with RORA.